Aminoquinolines
Homo sapiens, Comparative Toxicogenomics Database, MeSH D000634

Aminoquinolines results in decreased activity of protein:
- CYP1A2, CYP2D6 (PMID 18563832)

Interactions in context:
- Aminoquinolines inhibits the reaction [Tetrachlorodibenzodioxin results in increased activity of CYP1A1 protein] (PMID 18493746)
- Aminoquinolines inhibits the reaction [Tetrachlorodibenzodioxin results in increased activity of CYP1A2 protein] (PMID 18493746)
